MNXR196486: beta-lytic metalloendopeptidase

Reaction: a peptidoglycan pentapeptide + ditrans,octacis-undecaprenyldiphospho-N-acetyl-(N-acetylglucosaminyl)muramate = a peptidoglycan + H2O
Not balanced or not checked.
Compounds:
- a peptidoglycan pentapeptide (MNXM148834; metacycM:CPD-17583), C20H35N6O8*, charge 0, SMILES [*]C([NH3+])CCC[C@H](NC(=O)CC[C@@H](NC(=O)[C@H](C)[NH3+])C(=O)[O-])C(=O)N[C@H](C)C(=O)N[C@H](C)C(=O)[O-]
- ditrans,octacis-undecaprenyldiphospho-N-acetyl-(N-acetylglucosaminyl)muramate (MNXM149032; metacycM:CPD-15797), C74H119N2O19P2, charge -3, SMILES CC(=O)N[C@H]1[C@H](O[C@H]2[C@H](O[C@H](C)C(=O)[O-])[C@@H](NC(C)=O)[C@@H](OP(=O)([O-])OP(=O)([O-])OC/C=C(/C)CC/C=C(/C)CC/C=C(/C)CC/C=C(/C)CC/C=C(/C)CC/C=C(/C)CC/C=C(/C)CC/C=C(/C)CC/C=C(\C)CC/C=C(\C)CCC=C(C)C)O[C@@H]2CO)O[C@H](CO)[C@@H](O)[C@@H]1O
- a peptidoglycan (MNXM732317; metacycM:Peptidoglycans), C78H124N16O39*4, charge -2, SMILES [*]O[C@@H]1O[C@H](CO)[C@@H](O[C@@H]2O[C@H](CO)[C@@H](O[C@@H]3O[C@H](CO)[C@@H](O[C@@H]4O[C@H](CO)[C@@H](O[*])[C@H](O)[C@H]4NC(C)=O)[C@H](O[C@H](C)C(=O)N[C@@H](C)C(=O)N[C@H](CCC(=O)N[C@@H](CCCC([*])[NH3+])C(=O)N[C@H](C)C(=O)N[C@H](C)C(=O)[O-])C(=O)[O-])[C@H]3NC(C)=O)[C@H](O)[C@H]2NC(C)=O)[C@H](O[C@H](C)C(=O)N[C@@H](C)C(=O)N[C@H](CCC(=O)N[C@@H](CCCC([*])[NH3+])C(=O)N[C@H](C)C(=O)N[C@H](C)C(=O)[O-])C(=O)[O-])[C@H]1NC(C)=O
- H2O (WATER; mnx:WATER), H2O, charge 0, SMILES [H]O[H]
EC numbers: 3.4.24.32 (beta-lytic metalloendopeptidase)

The same reaction in each source database:
- ModelSEED rxn47133: H2O + Peptidoglycans = ditrans,octacis-undecaprenyldiphospho-N-acetyl-(N-acetylglucosaminyl)muramate + CPD-17583
